Pathway: L-lysine biosynthesis via DAP pathway
Organism: Thermoplasma acidophilum (strain ATCC 25905 / DSM 1728 / JCM 9062 / NBRC 15155 / AMRC-C165)

Class: Amino-acid biosynthesis

Sub-pathway: L-lysine from DL-2,6-diaminopimelate
Step 1 of 1: Diaminopimelate decarboxylase, gene lysA (Ta0788), UniProt Q9HK20, EC 4.1.1.20
  meso-2,6-diaminopimelate + H(+) = L-lysine + CO2 [RHEA:15101]
  Cofactors: pyridoxal 5'-phosphate
  Function: Specifically catalyzes the decarboxylation of meso-diaminopimelate (meso-DAP) to L-lysine.
  Evidence for the pathway: by sequence model
